EC 3.4.24.60: dactylysin

Other names: peptide hormone inactivating endopeptidase
Class: Hydrolases (EC 3.-.-.-) > Acting on peptide bonds (peptidases) (EC 3.4.-.-) > Metalloendopeptidases (EC 3.4.24.-)
Reaction catalysed:
- Hydrolysis of peptides of at least six residues, with bulky hydrophobic residues in the P1' position. Shows a preference for hydrophobic doublets such as -Phe-|-Phe- and -Phe-|-Leu- in somatostatin-(1-14)-peptide and dynorphin A-(1-6)-peptide, respectively
Comments:
- An endopeptidase of 100 kDa secreted from the skin of Xenopus laevis.
- Resembles neprilysin in insensitivity to 1 uM captopril, but differs in being insensitive to thiorphan and unable to digest (5-Met)-enkephalin, (5-Leu)-enkephalin, oxytocin and substance P-(7-11)-peptide.
